A compound

[Properties]
- Formula: C18H16N2O2
- Exact mass: 292.1212
- Mol weight: 292.33

Name of this compound: N-(2-Methoxyphenyl)-N'-(2-naphtyl)urea
KEGG compound C11163
Also called: INF271

[Cross-references]
- PubChem: 13345
- ChEBI: 5850
- J-GLOBAL: J1.208.976G
